Curated chemical-gene interactions, Comparative Toxicogenomics Database
Organism: Bos taurus

Interactions in context:
- NOS3 protein affects the susceptibility to [the compound co-treated with Phenylephrine co-treated with Acetylcholine] (PMID 10704171)

Compound: Alloxan (MeSH D000496)
